Type: protein
Organism: Homo sapiens

Curated causal relations that act on it:
1. CAMK2A (Calcium/calmodulin-dependent protein kinase type II subunit alpha) up-regulates the activity of [this protein] by phosphorylation at Ser1138 (PSITKQHsQTPSTLN), Ser1073 (PPLQRGKsQQLTVSA), Ser779 (FMARGLNsSMDMARL), Thr1077 (RGKSQQLtVSAAQKP), Ser780 (MARGLNSsMDMARLP).
  Evidence (PMID 14970204; in vitro): Here we show that phosphorylation of synGAP by Ca(2+)/calmodulin-dependent protein kinase II increases its Ras GTPase-activating activity by 70-95%. We identify four major sites of phosphorylation, serines 1123, 1058, 750/751/756, and 764/765.
  Evidence (PMID 14970204; in vitro): Here we show that phosphorylation of synGAP by Ca(2+)/calmodulin-dependent protein kinase II increases its Ras GTPase-activating activity by 70-95%. The Major Phosphorylation Sites, Serines 764/765, 1058, and 1123, All Contribute to Regulation of GAP Activity of synGAP by CaMKII
  Evidence (PMID 15358237; in vitro): Certain phosphopeptides were detected only in samples phosphorylated in vitro under conditions that favor CaMKII activity (Mg2+-ATP, Ca2+, calmodulin, and peptide inhibitors of PKA and PKC). In samples phosphorylated in vitro in the presence of Ca2+/calmodulin, we also detected the peptide (R)GKS*QQLT*VSAAQKPR with phosphorylated residues corresponding to S-1058 and T-1062 of synaptic ras GTPase activating protein (SynGAP).
2. CDK5 (Cyclin-dependent kinase 5) up-regulates the activity of [this protein] by phosphorylation.
  Evidence (PMID 26912996; Homo sapiens): CDK5 increases recombinant [this protein] activity on Ras-GAP by 98% and its Rap-GAP activity by 20%. Interestingly, phosphorylation of [this protein] by CDK5 and CaMKII increases overall [this protein] activity, but also alters the ratio of its GAP activity towards Ras- and Rap-GTPases.

Regulated entity: SYNGAP1
Identifier: Q96PV0
Protein name: Ras/Rap GTPase-activating protein SynGAP